iEC1364_W: Extracellular exchange
Organism: Escherichia coli W
336 reactions.
The model file names no subsystems; reactions are grouped by the subsystem or pathway that their identifiers have in BiGG, VMH, KEGG or MetaCyc, so a group may be only a fragment of its pathway.

Boundary reactions, extracellular space, both ways: CO2; Co2+; Copper; Calcium; Cob(I)alamin; D-Glucose; Chloride; H+; H2O; Potassium; Fe2+; Iron (Fe3+); Magnesium; Selenite; Sulfate; Manganese; Molybdate; Sodium; Ammonium; Nickel; O2; Tungstate; Phosphate; Zinc; Selenate.
Boundary reactions, extracellular space, leaves the system: Core oligosaccharide lipid A; Core oligosaccharide lipid A diphosphate; Coprogen; Coprogen unloaded (no Fe(III)); Fe(III)dicitrate; L-Carnitine; D-Carnitine; Ferric 2,3-dihydroxybenzoylserine; Fe(III)hydroxamate; Cytosine; Fe(III)hydoxamate, unloaded; Cu+; Ferrichrome; Ferrichrome minus Fe(III); Fe-enterobactin; Hydrogen cyanide; Generic ferrioxamine-Fe-III; Ferroxamine minus Fe(3); Cyanate; Butyrate (n-C4:0); Formate; D-Cysteine; D-Fructose; Fructoselysine; L-Cysteine; D-Fructuronate; L-Fucose; Fumarate; D-Allose; Allantoin; AMP; N-Acetyl-D-glucosamine(anhydrous)N-Acetylmuramic acid; L-Arabinose; Arbutin; Aerobactin minus Fe3; Aerobactin; L-Arginine; L-Ascorbate; Fusidic acid; D-Glucose 1-phosphate; Sn-Glycero-3-phosphocholine; Sn-Glycero-3-phosphoethanolamine; Glycerophosphoglycerol; Sn-Glycero-3-phospho-1-inositol; Glycerophosphoserine; Cytidine; Deoxyadenosine; D-Glucose 6-phosphate; D-Galactose; Beta D-Galactose; L-Asparagine; Arsenite; Alpha-D-Galactose 1-phosphate; L-Aspartate; DAMP; Biotin; D-Galactarate; D-Galactonate; Butanesulfonate; Decanoate (n-C10:0); Cobinamide; L-Galactonate; Galactitol; D-Galacturonate; Cadmium; DCMP; Cys Gly; Choline; N,N'-diacetylchitobiose; Citrate; D-Glucosamine; D-Glucosamine 6-phosphate; Gamma-butyrobetaine; GDP; D-Gluconate; Deoxycytidine; Chloramphenicol; CMP; D-Glucarate; D-Glucuronate; D-Glucuronate 1-phosphate; Dodecanoate (n-C12:0); L-Glutamine; L-Glutamate; DGMP; Glycine; D-Glyceraldehyde; Deoxyguanosine; Glycine betaine; Glycerol; (R)-Glycerate; Glycerol 2-phosphate; Dihydroxyacetone; Glycerol 3-phosphate; Glycolate; DIMP C10H12N4O7P; GMP; Guanosine; Oxidized glutathione; Reduced glutathione; GTP; Guanine; Hydrogen; Deoxyinosine; Hydrogen peroxide; (R)-Propane-1,2-diol; (S)-Propane-1,2-diol; 1,4-alpha-D-glucan; Hydrogen sulfide; Dimethyl sulfide; Hepta-acylated core oligosaccharide lipid A (E. coli); 1,5-Diaminopentane; 2',3'-Cyclic AMP; Hepta-acylated KDO(2)-lipid (A); Dimethyl sulfoxide; 2',3'-Cyclic CMP; Dopamine; 2',3'-Cyclic GMP; 2',3'-Cyclic UMP; Hexadecanoate (n-C16:0); Hexadecenoate (n-C16:1); 2,3-diaminopropionate; Doxorubicin; Meso-2,6-Diaminoheptanedioate; Mercury charged 2; L-Histidine; L-Homoserine; Hexanoate (n-C6:0); Hypoxanthine; 2-Dehydro-3-deoxy-D-gluconate; 3,4-Dihydroxyphenylacetaldehyde; 3 AMP; 3 CMP; DTMP; Guanosine 3 phosphate; 3-hydroxycinnamic acid; 3-Hydroxypropanoate; DUMP; 3-(3-hydroxy-phenyl)propionate; Deoxyuridine; 3 UMP; 4-Aminobutanoate; L-Idonate; 4-Hydroxyphenylacetaldehyde; (enterobacterial common antigen)x4 core oligosaccharide lipid A; 5-Dehydro-D-gluconate; L-Isoleucine; IMP; Indole; 5-Methylthio-D-ribose.
Boundary reactions, extracellular space, leaves the system: Phosphoethanolamine KDO(2)-lipid (A); L-alanine-D-glutamate; L-alanine-D-glutamate-meso-2,6-diaminoheptanedioate; Myo-Inositol; Inosine; L-alanine-D-glutamate-meso-2,6-diaminoheptanedioate-D-alanine; Isethionic acid; Enterochelin; L-alanine-L-glutamate; Acetate; Ethanolamine; Acetoacetate; KDO(2)-lipid IV(A); D-Lactate; L-Lactate; Lactose; Acetaldehyde; N-Acetyl-D-galactosamine; N-Acetyl-D-galactosamine 1-phosphate; N-Acetyl-D-glucosamine; L-Leucine; KDO(2)-lipid (A); Cold adapted KDO(2)-lipid (A); N-Acetyl-D-glucosamine 1-phosphate; N-Acetyl-D-mannosamine; Ethanesulfonate; N-Acetylmuramate; N-Acetylneuraminate; Lipoate; L-Lysine; L-Lyxose; D-Malate; Ethanol; L-Malate; 4-Amino-4-deoxy-L-arabinose modified core oligosaccharide lipid A; O-Acetyl-L-serine; Adenine; D-Fructose 6-phosphate; Adenosine; Maltose; Maltohexaose; Adenosylcobalamin; Formaldehyde; Silver; Maltopentaose; Agmatine; Maltotriose; Maltotetraose; 2-Oxoglutarate; Beta-Alanine; D-Alanine; L-Alanine; D-Alanyl-D-alanine; D-Mannose; D-Mannose 6-phosphate; 2(alpha-D-Mannosyl)-D-glycerate; Melibiose; Methanol; D-Methionine; L-Methionine; L-methionine-R-sulfoxide; L-Methionine Sulfoxide; Minocycline; Myo-Inositol hexakisphosphate; S-Methyl-L-methionine; Sulfur dioxide; Sulfite; Spermidine; Succinate; Sucrose; D-Mannitol; Sulfoacetate; D-tartrate; L-tartrate; Methanesulfonate; Nitrous oxide; Nicotinate; NMN; Taurine; Thiocyanate; Thiamin; L-Threonine; L-Threonine O-3-phosphate; Nitric oxide; Nitrite; Nitrate; Thymine; Thymidine; Novobiocin; (O16 antigen)x4 core oligosaccharide lipid A; Trimethylamine; Trimethylamine N-oxide; Trehalose; Superoxide anion; L-Tryptophan; Octadecanoate (n-C18:0); Octadecenoate (n-C18:1); Octanoate (n-C8:0); Thiosulfate; Tetradecanoate (n-C14:0); Tetradecenoate (n-C14:1); Ornithine; Orotate; Tetracycline; Phenylacetaldehyde; Phenethylamine; Tyramine; L-Tyrosine; Phosphotyrosine; L-Phenylalanine; Protoheme; (R)-Pantothenate; Propionate (n-C3:0); UDP-N-acetyl-D-glucosamine; UDP-N-acetyl-D-galactosamine; UDPglucose; UDPgalactose; UDP-D-glucuronate; Propanal; Phenylpropanoate; Phosphonate; L-Proline; UMP; L-Prolinylglycine; Uracil; Urea; Psicoselysine; O-Phospho-L-serine; Uridine; L-Valine; Putrescine; Pyridoxamine; Xanthine; Pyridoxal; Xanthosine 5'-phosphate; Pyridoxine; Pyruvate; Quinate; Xanthosine; D-Xylose; L-Xylulose; Alpha-D-Ribose 5-phosphate; Rifampin; D-Ribose; L-Rhamnose; D-Sorbitol; D-Serine; L-Serine; Shikimate; 3 Hydroxyphenylacetic acid.
Boundary reactions, extracellular space, leaves the system: 3 Nitrotyramine; 4 Hydroxyphenylacetic acid; 6 Aminopenicillanic acid; Cellobiose; D Galactosamine; 2 3 2'3' Tetrakis beta hydroxymyristoyl D glucosaminyl 1 6 beta D glucosamine 1 4' bisphosphate; O6 antigen x4 core oligosaccharide lipid A; Penicillin G; Raffinose; Salicin; D Arabinose.